MNXR156733: Exchange of CysGluHis

Reaction: Cystyl-Glutamyl-Histidine (MNXM744679) [side 1] = Cystyl-Glutamyl-Histidine (MNXM744679) [side 2]
Mass and charge balanced. Transport between compartments.
Compounds:
- Cystyl-Glutamyl-Histidine (MNXM744679; biggM:cysgluhis), C14H20N5O6S, charge -1, SMILES N[C@H](CS)C(=O)N[C@@H](CCC(=O)[O-])C(=O)N[C@H](CC1=CNC=N1)C(=O)O

The same reaction in each source database:
- BiGG EX_cysgluhis_e (Exchange of CysGluHis): Cystyl-Glutamyl-Histidine [model boundary] = Cystyl-Glutamyl-Histidine [extracellular]
